RHEA:13561: diaminopimelate dehydrogenase

Enzyme classification: EC 1.4.1.16, diaminopimelate dehydrogenase
Equation: meso-2,6-diaminopimelate + NADP(+) + H2O = (S)-2-amino-6-oxoheptanedioate + NH4(+) + NADPH + H(+)
Left side:
- meso-2,6-diaminopimelate [meso-2,6-diaminopimelic acid dizwitterion]: CHEBI:57791; formula C7H14N2O4, charge 0; SMILES [NH3+][C@H](CCC[C@H]([NH3+])C(=O)[O-])C(=O)[O-]
- NADP(+) [NADP(3−)]: CHEBI:58349; formula C21H25N7O17P3, charge -3; SMILES NC(=O)c1ccc[n+]([C@@H]2O[C@H](COP(=O)([O-])OP(=O)([O-])OC[C@H]3O[C@@H](n4cnc5c(N)ncnc54)[C@H](OP(=O)([O-])[O-])[C@@H]3O)[C@@H](O)[C@H]2O)c1
- H2O [water]: CHEBI:15377; formula H2O, charge 0; SMILES O
Right side:
- (S)-2-amino-6-oxoheptanedioate [(S)-2-amino-6-oxopimelate]: CHEBI:58556; formula C7H10NO5, charge -1; SMILES [NH3+][C@@H](CCCC(=O)C(=O)[O-])C(=O)[O-]
- NH4(+) [ammonium]: CHEBI:28938; formula H4N, charge 1; SMILES [NH4+]
- NADPH [NADPH(4−)]: CHEBI:57783; formula C21H26N7O17P3, charge -4; SMILES NC(=O)C1=CN([C@@H]2O[C@H](COP(=O)([O-])OP(=O)([O-])OC[C@H]3O[C@@H](n4cnc5c(N)ncnc54)[C@H](OP(=O)([O-])[O-])[C@@H]3O)[C@@H](O)[C@H]2O)C=CC1
- H(+) [hydron]: CHEBI:15378; formula H, charge 1; SMILES [H+]
Reaction SMILES (left to right): [NH3+][C@H](CCC[C@H]([NH3+])C(=O)[O-])C(=O)[O-].NC(=O)C1=CC=C[N+]([C@@H]2O[C@H](COP(=O)([O-])OP(=O)([O-])OC[C@H]3O[C@@H](N4C=NC5=C4N=CN=C5N)[C@H](OP(=O)([O-])[O-])[C@@H]3O)[C@@H](O)[C@H]2O)=C1.[H]O[H]>>[NH3+][C@@H](CCCC(=O)C(=O)[O-])C(=O)[O-].[H][N+]([H])([H])[H].NC(=O)C1=CN([C@@H]2O[C@H](COP(=O)([O-])OP(=O)([O-])OC[C@H]3O[C@@H](N4C=NC5=C4N=CN=C5N)[C@H](OP(=O)([O-])[O-])[C@@H]3O)[C@@H](O)[C@H]2O)C=CC1.[H+]
Status: approved, chemically balanced.
Gene Ontology function: GO:0047850 diaminopimelate dehydrogenase activity
Cross-references: MetaCyc DIAMINOPIMELATE-DEHYDROGENASE-RXN; KEGG R02755
Comment: "Characterization of meso-diaminopimelate dehydrogenase from Corynebacterium glutamicum." Misono H., Ogasawara M., Nagasaki S. Agric. Biol. Chem. 50:2729-2734(1986)
Specific form of: a secondary alkyl amine + NADP(+) + H2O = a ketone + NH4(+) + NADPH + H(+) (RHEA:74179)

Enzymes curated in Swiss-Prot (5 proteins, 5 organisms):
- Acetivibrio thermocellus (strain ATCC 27405 / DSM 1237 / JCM 9322 / NBRC 103400 / NCIMB 10682 / NRRL B-4536 / VPI 7372) (Clostridium thermocellum): ddh, Meso-diaminopimelate D-dehydrogenase (A3DDX7; experimental; PMID:21616177)
- Bacteroides fragilis (strain ATCC 25285 / DSM 2151 / CCUG 4856 / JCM 11019 / LMG 10263 / NCTC 9343 / Onslow / VPI 2553 / EN-2): ddh, Meso-diaminopimelate D-dehydrogenase (Q5L9Q6; experimental; PMID:21616177)
- Corynebacterium glutamicum (strain ATCC 13032 / DSM 20300 / JCM 1318 / BCRC 11384 / CCUG 27702 / LMG 3730 / NBRC 12168 / NCIMB 10025 / NRRL B-2784 / 534): ddh, Meso-diaminopimelate D-dehydrogenase (P04964; experimental; PMID:8865347)
- Lysinibacillus sphaericus (Bacillus sphaericus): dapdh, Meso-diaminopimelate D-dehydrogenase (Q9KWR0; experimental; PMID:7430138, PMID:762012)
- Ureibacillus thermosphaericus: ddh, Meso-diaminopimelate D-dehydrogenase (G1UII1; experimental; PMID:22117688)

Literature: PMID:22117688, PMID:762012, PMID:9521647, PMID:21616177, PMID:8865347, PMID:7430138
